MNXR171248: reaction in the MetaNetX namespace

Reaction: GDP + H(+) + 2-O-(beta-D-mannosyl-(1->2)-beta-D-mannosyl)-bis(myo-inositol) 1,3'-phosphate = GDP-alpha-D-mannose + 2-O-(beta-D-mannosyl)-bis(myo-inositol) 1,3'-phosphate
Mass and charge balanced.
Compounds:
- GDP (MNXM1103285; chebi:58189), C10H12N5O11P2, charge -3, SMILES NC1=NC2=C(N=CN2[C@@H]2O[C@H](COP(=O)([O-])OP(=O)([O-])[O-])[C@@H](O)[C@H]2O)C(=O)N1
- H(+) (MNXM1; mnx:PROTON), H, charge 1, SMILES [H+]
- 2-O-(beta-D-mannosyl-(1->2)-beta-D-mannosyl)-bis(myo-inositol) 1,3'-phosphate (MNXM746900; chebi:142887), C24H42O24P, charge -1, SMILES O=P([O-])(O[C@@H]1[C@H](O)[C@H](O)[C@@H](O)[C@H](O)[C@H]1O)O[C@@H]1[C@@H](O)[C@H](O)[C@@H](O)[C@H](O)[C@@H]1O[C@H]1O[C@H](CO)[C@@H](O)[C@H](O)[C@@H]1O[C@H]1O[C@H](CO)[C@@H](O)[C@H](O)[C@@H]1O
- GDP-alpha-D-mannose (MNXM1104188; chebi:57527), C16H23N5O16P2, charge -2, SMILES NC1=NC2=C(N=CN2[C@@H]2O[C@H](COP(=O)([O-])OP(=O)([O-])O[C@H]3O[C@H](CO)[C@@H](O)[C@H](O)[C@@H]3O)[C@@H](O)[C@H]2O)C(=O)N1
- 2-O-(beta-D-mannosyl)-bis(myo-inositol) 1,3'-phosphate (MNXM746901; chebi:142888), C18H32O19P, charge -1, SMILES O=P([O-])(O[C@@H]1[C@H](O)[C@H](O)[C@@H](O)[C@H](O)[C@H]1O)O[C@@H]1[C@@H](O)[C@H](O)[C@@H](O)[C@H](O)[C@@H]1O[C@H]1O[C@H](CO)[C@@H](O)[C@H](O)[C@@H]1O

The same reaction in each source database:
- MetaCyc RXN-19966: GDP-alpha-D-mannose + 2-O-(beta-D-mannosyl)-bis(myo-inositol) 1,3'-phosphate => 2-O-(beta-D-mannosyl-(1->2)-beta-D-mannosyl)-bis(myo-inositol) 1,3'-phosphate + GDP + H+
- Rhea 59084: 2-O-(beta-D-mannosyl)-bis(myo-inositol) 1,3'-phosphate + GDP-alpha-D-mannose = 2-O-(beta-D-mannosyl-(1->2)-beta-D-mannosyl)-bis(myo-inositol) 1,3'-phosphate + GDP + H(+)
